MNXR178824: TRANS-RXNAVI-26524.ce.brachyexp.1-DEOXYXYLONOJIRIMYCIN_1-DEOXYXYLONOJIRIMYCIN

Reaction: PMF (MNXM01) [side 1] + 1-deoxyxylonojirimycin (MNXM1107141) [side 1] = PMF (MNXM01) [side 2] + 1-deoxyxylonojirimycin (MNXM1107141) [side 2]
Mass and charge balanced. Transport between compartments.
Compounds:
- PMF (MNXM01; mnx:PMF), H, charge 1, SMILES [H+]
- 1-deoxyxylonojirimycin (MNXM1107141; metacycM:1-DEOXYXYLONOJIRIMYCIN), C5H12NO3, charge 1, SMILES O[C@H]1[C@H](O)C[NH2+]C[C@@H]1O

The same reaction in each source database:
- ModelSEED rxn29534 (TRANS-RXNAVI-26524.ce.brachyexp.1-DEOXYXYLONOJIRIMYCIN_1-DEOXYXYLONOJIRIMYCIN): H+ [outside] + 1-deoxyxylonojirimycin [outside] = H+ [inside] + 1-deoxyxylonojirimycin [inside]
